Source: MetaCyc pathway diagram

Processes:
1. NAD+ + ATP => H+ + 3'-keto-3'-dehydroATP + NADH
   catalysed by: Pur10 (needs or is activated by Mg2+, Mn2+) (inhibited by Zn2+)
2. 3'-keto-3'-dehydroATP => 3'-amino-3'-deoxyATP
3. H2O + 3'-amino-3'-deoxyATP => diphosphate + 3'-amino-3'-deoxyAMP + 2 H+
   catalysed by: Pur7 (needs or is activated by L-dithiothreitol, Mg2+)
4. 3'-amino-3'-deoxyAMP + H2O => 3'-amino-3'-deoxyadenosine + phosphate
   catalysed by: Pur3
5. tyr + 3'-amino-3'-deoxyadenosine => N6,N6,O-tridemethylpuromycin + H2O
   catalysed by: Pur6
6. acetyl-CoA + N6,N6,O-tridemethylpuromycin => H+ + coenzyme A + N-acetyl-N6,N6,O-tridemethylpuromycin
   catalysed by: Pac
7. SAM + N-acetyl-N6,N6,O-tridemethylpuromycin => H+ + N-acetyl-N6,O-didemethylpuromycin + SAH
8. N-acetyl-N6,O-didemethylpuromycin + SAM => SAH + N-acetyl-O-demethylpuromycin + H+
9. SAM + N-acetyl-O-demethylpuromycin => N-acetylpuromycin + SAH + H+
   catalysed by: DmpM
10. H2O + N-acetylpuromycin => puromycin + acetate
   catalysed by: NapH [extracellular region] (inhibited by Mg2+ [extracellular region])

Pathway name: puromycin biosynthesis

Identifier: PWY-5929
